microRNA: hsa-miR-1915-3p
Species: Homo sapiens
Database: miRTarBase
Content: experimentally tested microRNA to target interactions; genes are those of the organism named

Repressed targets with strong evidence (3):
- BCL2 (BCL2 apoptosis regulator): Flow, Luciferase reporter assay, Microarray, qRT-PCR, Western blot; PMID 22121083
- PFKFB3 (6-phosphofructo-2-kinase/fructose-2,6-biphosphatase 3): Luciferase reporter assay, Western blotting, Immunohistochemistry (IHC); PMID 34599680
- USP2 (ubiquitin specific peptidase 2): Luciferase reporter assay, Western blotting, Immunohistochemistry (IHC); PMID 34599680

Weak evidence from CLASH, PMID 23622248 (2):
TMEM69 H3C15

Weak evidence from HITS-CLIP, PMID 19536157 (22):
BACH2, CDCA4, CIAO1, DMWD, FAM163A, FAM216A, FSCN1, IDH2, IL20RB, INF2, ITPA, LCE1A, NOA1, NSG1, RGS12, SAMD4A, SLC25A22, TMEM184A, TSPAN11, VPS18, XRCC5, ZNF486

Weak evidence from HITS-CLIP, PMID 23313552 (9):
ABHD14A-ACY1 ACY1 APOL1 FKBP15 GNE IL6R NKD1 PTCHD3 SETD1A

Weak evidence from HITS-CLIP, PMID 23824327 (83):
ACSL6, ADM2, AIPL1, ALDOA, APCDD1, AQR, ARHGEF39, BHLHE40, BHMT2, CAV2, CCBE1, CD226, CENPBD1P, CEP76, CERS4, CPM, CYCS, DCAF10, DNAJB13, DTWD2, FAABTP, FGFR1OP2, FOXK1, GALM, GATA6,
H2BC11, HSD17B12, IP6K1, KDELR1, KIAA1958, KLF8, LIAS, LIPC, LYSET, MCTS1, MFAP5, MICA, MSANTD4, MTA3, MYO1F, MYPN, NYAP2, OLFML2A, PHLDA3, PLA2G12A, PLEKHM3, PNPT1, POFUT1, POFUT4, POU5F1B,
PRKAR2A, PRPF4, PTDSS2, PXMP4, RAB27A, RACGAP1, RAD51, RND2, RNF14, RPL34, RRP36, RSL1D1, RTTN, SCAMP1, SIRAL2, SLC25A51, SLC35D4, SYAP1, SYNJ2BP, TMEM78, TMIGD2, TNFRSF13C, TTLL12, TTR, TTYH3,
UBXN7, ZDHHC5, ZNF329, ZNF485, ZNF487, ZNF557, ZNF844, ZNF860

Weak evidence from HITS-CLIP, PMID 24906430 (3):
PTCHD1 BTN3A2 CYP7B1

Weak evidence from HITS-CLIP, PMID 27418678 (4):
- EHD2 (EH domain containing 2)
- RAB3IP (RAB3A interacting protein)
- MNT (MAX network transcriptional repressor)
- LONP2 (lon peptidase 2, peroxisomal)

Weak evidence from PAR-CLIP, PMID 20371350 (5):
BTN2A2, EFEMP2, MLLT10, PHF21B, ZBTB25

Weak evidence from PAR-CLIP, PMID 21572407 (6):
- BCAS4 (breast carcinoma amplified sequence 4)
- CEP89 (centrosomal protein 89)
- CRK (CRK proto-oncogene, adaptor protein)
- FRAT2 (FRAT regulator of Wnt signaling pathway 2)
- SLC25A45 (solute carrier family 25 member 45)
- SPATA18 (spermatogenesis associated 18)

Weak evidence from PAR-CLIP, PMID 22012620 (8):
- TAB1 (TGF-beta activated kinase 1 (MAP3K7) binding protein 1)
- PRR11 (proline rich 11)
- MARCHF4 (membrane associated ring-CH-type finger 4)
- C18orf32 (chromosome 18 open reading frame 32)
- ILDR1 (immunoglobulin like domain containing receptor 1)
- KCNJ12 (potassium inwardly rectifying channel subfamily J member 12)
- ZNF620 (zinc finger protein 620)
- TMEM184B (transmembrane protein 184B)

Weak evidence from PAR-CLIP, PMID 22291592 (2):
- TPT1 (tumor protein, translationally-controlled 1)
- SLC39A2 (solute carrier family 39 member 2)

Weak evidence from PAR-CLIP, PMID 23446348 (2):
- KMT2D (lysine methyltransferase 2D)
- PYCARD (PYD and CARD domain containing)

Weak evidence from PAR-CLIP, PMID 23592263 (36):
- ACVR1B (activin A receptor type 1B)
- APEX1 (apurinic/apyrimidinic endodeoxyribonuclease 1)
- ATP6V0B (ATPase H+ transporting V0 subunit b)
- BBC3 (BCL2 binding component 3)
- BCL2L2-PABPN1 (BCL2L2-PABPN1 readthrough)
- BZW1 (basic leucine zipper and W2 domains 1)
- C1D (C1D nuclear receptor corepressor)
- C8orf58 (chromosome 8 open reading frame 58)
- CES2 (carboxylesterase 2)
- DCAF7 (DDB1 and CUL4 associated factor 7)
- DPM2 (dolichyl-phosphate mannosyltransferase subunit 2, regulatory)
- FN3KRP (fructosamine 3 kinase related protein)
- GJB1 (gap junction protein beta 1)
- GPHA2 (glycoprotein hormone subunit alpha 2)
- HDGF (heparin binding growth factor)
- HEYL (hes related family bHLH transcription factor with YRPW motif like)
- IGFBP4 (insulin like growth factor binding protein 4)
- LGSN (lengsin, lens protein with glutamine synthetase domain)
- MIDEAS (mitotic deacetylase associated SANT domain protein)
- MSN (moesin)
- MYL9 (myosin light chain 9)
- NACC1 (nucleus accumbens associated 1)
- NDRG3 (NDRG family member 3)
- PABPN1 (poly(A) binding protein nuclear 1)
- PACS2 (phosphofurin acidic cluster sorting protein 2)
- PTPN14 (protein tyrosine phosphatase non-receptor type 14)
- TAF1D (TATA-box binding protein associated factor, RNA polymerase I subunit D)
- TIGD5 (tigger transposable element derived 5)
- TJP3 (tight junction protein 3)
- TNFSF14 (TNF superfamily member 14)
- TTF2 (transcription termination factor 2)
- VPS37C (VPS37C subunit of ESCRT-I)
- WDR81 (WD repeat domain 81)
- ZBTB7A (zinc finger and BTB domain containing 7A)
- ZNF134 (zinc finger protein 134)
- ZNF500 (zinc finger protein 500)

Weak evidence from PAR-CLIP, PMID 23708386 (1):
- SSTR3 (somatostatin receptor 3)

Weak evidence from PAR-CLIP, PMID 24398324 (4):
- ABCF2 (ATP binding cassette subfamily F member 2)
- PCSK9 (proprotein convertase subtilisin/kexin type 9)
- PISD (phosphatidylserine decarboxylase)
- GIGYF1 (GRB10 interacting GYF protein 1)

Weak evidence from PAR-CLIP, PMID 26701625 (15):
CELF1, FIBCD1, CBX6, IFNLR1, SETD1B, MEF2D, UQCC3, PTGES2, NAB2, KPNA6, EIF4G1, ALKBH5, FBXO44, LRRC59, ATXN7L3

Weak evidence from PAR-CLIP, PMID 27292025 (29):
- ABCG4 (ATP binding cassette subfamily G member 4)
- ARFGEF3 (ARFGEF family member 3)
- BRMS1L (BRMS1 like transcriptional repressor)
- CNNM1 (cyclin and CBS domain divalent metal cation transport mediator 1)
- CRCP (CGRP receptor component)
- EFCAB11 (EF-hand calcium binding domain 11)
- ERCC6L2 (ERCC excision repair 6 like 2)
- FCAR (Fc alpha receptor)
- GMEB1 (glucocorticoid modulatory element binding protein 1)
- GOLGA2 (golgin A2)
- GPBP1 (GC-rich promoter binding protein 1)
- GPN1 (GPN-loop GTPase 1)
- GPN2 (GPN-loop GTPase 2)
- GRM6 (glutamate metabotropic receptor 6)
- IFT22 (intraflagellar transport 22)
- INIP (INTS3 and NABP interacting protein)
- KIF3A (kinesin family member 3A)
- METTL22 (methyltransferase 22, Kin17 lysine)
- METTL2B (methyltransferase 2B, tRNA N3-cytidine)
- NAA30 (N-alpha-acetyltransferase 30, NatC catalytic subunit)
- NOP53 (NOP53 ribosome biogenesis factor)
- PALM2AKAP2 (PALM2 and AKAP2 fusion)
- PPM1K (protein phosphatase, Mg2+/Mn2+ dependent 1K)
- RABL3 (RAB, member of RAS oncogene family like 3)
- RUBCNL (rubicon like autophagy enhancer)
- SPIB (Spi-B transcription factor)
- SPPL2A (signal peptide peptidase like 2A)
- TIRAP (TIR domain containing adaptor protein)
- TMEM154 (transmembrane protein 154)
